Organism: Chromobacterium violaceum (strain ATCC 12472 / DSM 30191 / JCM 1249 / CCUG 213 / NBRC 12614 / NCIMB 9131 / NCTC 9757 / MK)

Sub-pathway: malonyl-CoA from acetyl-CoA
Step 1 of 1: Acetyl-coenzyme A carboxylase carboxyl transferase subunit alpha, gene accA (CV_3190), UniProt Q7NT71, EC 2.1.3.15
  N(6)-carboxybiotinyl-L-lysyl-[protein] + acetyl-CoA = N(6)-biotinyl-L-lysyl-[protein] + malonyl-CoA [RHEA:54728]
  Location: Cytoplasm
  Evidence for the pathway: by sequence model

Pathway: malonyl-CoA biosynthesis (lipid metabolism) in Chromobacterium violaceum (strain ATCC 12472 / DSM 30191 / JCM 1249 / CCUG 213 / NBRC 12614 / NCIMB 9131 / NCTC 9757 / MK).
